Pathway figure: Major longevity pathways and longevity-associated transcription factors in C
Paper: Caenorhabditis elegans as a Useful Model for Studying Aging Mutations. Siwen Zhang, et al. Front Endocrinol (Lausanne). 2020;11:554994. PMC7570440, F1
Possible Homo sapiens genes, matched automatically to the figure's text: PDK1, SIRT1, AKT1, AKT2, SKP1, MTOR, TFEB

Caption: Major longevity pathways and longevity-associated transcription factors in C. elegans. The IIS pathway is one of the most studied longevity pathways. DAF-2, AGE-1, and DAF-16 are its three key genes. Mutations in DAF-2 and AGE-1 and low IIS activity prolong lifespan via DAF-16 and downstream gene expression. AMPK is another crucial metabolic energy sensor that links nutrient availability to lifespan by binding and phosphorylating a set of transcriptional (co)activators. The mTOR pathway is another critical pathway that links nutrient availability and metabolism to longevity; however, its mechanism remains to be fully elucidated (, –).
